hsa-miR-3118
Homo sapiens, miRTarBase

Content: experimentally tested microRNA to target interactions; genes are those of the organism named

Weak evidence from HITS-CLIP, PMID 19536157 (4):
- FMNL2 (formin like 2)
- SH2D5 (SH2 domain containing 5)
- SOX17 (SRY-box transcription factor 17)
- BTNL3 (butyrophilin like 3)

Weak evidence from HITS-CLIP, PMID 23313552 (4):
- MNT (MAX network transcriptional repressor)
- ALPI (alkaline phosphatase, intestinal)
- IL6ST (interleukin 6 cytokine family signal transducer)
- INTS7 (integrator complex subunit 7)

Weak evidence from HITS-CLIP, PMID 23824327 (34):
- POT1 (protection of telomeres 1)
- AP5M1 (adaptor related protein complex 5 subunit mu 1)
- ZNF106 (zinc finger protein 106)
- IL17REL (interleukin 17 receptor E like)
- TP53INP1 (tumor protein p53 inducible nuclear protein 1)
- CERS4 (ceramide synthase 4)
- SLC6A6 (solute carrier family 6 member 6)
- DCP2 (decapping mRNA 2)
- UPF3A (UPF3A regulator of nonsense mediated mRNA decay)
- BBS1 (Bardet-Biedl syndrome 1)
- RCAN1 (regulator of calcineurin 1)
- FMO4 (flavin containing dimethylaniline monoxygenase 4)
- SMOC2 (SPARC related modular calcium binding 2)
- EIF4EBP2 (eukaryotic translation initiation factor 4E binding protein 2)
- GNL1 (G protein nucleolar 1)
- RBBP5 (RB binding protein 5, histone lysine methyltransferase complex subunit)
- SSX5 (SSX family member 5)
- HSPD1 (heat shock protein family D (Hsp60) member 1)
- ADAT1 (adenosine deaminase tRNA specific 1)
- LHFPL2 (LHFPL tetraspan subfamily member 2)
- GABRB2 (gamma-aminobutyric acid type A receptor subunit beta2)
- HYCC2 (hyccin PI4KA lipid kinase complex subunit 2)
- HIVEP3 (HIVEP zinc finger 3)
- SLC25A45 (solute carrier family 25 member 45)
- SMOC1 (SPARC related modular calcium binding 1)
- SMAD6 (SMAD family member 6)
- ZNF621 (zinc finger protein 621)
- POLA2 (DNA polymerase alpha 2, accessory subunit)
- A1CF (APOBEC1 complementation factor)
- ARHGAP18 (Rho GTPase activating protein 18)
- MAPKAPK5 (MAPK activated protein kinase 5)
- KAT6B (lysine acetyltransferase 6B)
- ZNF440 (zinc finger protein 440)
- MED28 (mediator complex subunit 28)

Weak evidence from HITS-CLIP, PMID 24906430 (2):
- KIAA0040 (KIAA0040)
- FEM1A (fem-1 homolog A)

Weak evidence from HITS-CLIP, PMID 28735896 (3):
TULP4, CMTM6, MRNIP

Weak evidence from PAR-CLIP, HITS-CLIP, PMID 21572407 (1):
- USP48 (ubiquitin specific peptidase 48)

Weak evidence from PAR-CLIP, PMID 20371350 (5):
- CCNG1 (cyclin G1)
- MKNK2 (MAPK interacting serine/threonine kinase 2)
- PIGP (phosphatidylinositol glycan anchor biosynthesis class P)
- RFC5 (replication factor C subunit 5)
- SRSF2 (serine and arginine rich splicing factor 2)

Weak evidence from PAR-CLIP, PMID 21572407 (3):
- TMEM101 (transmembrane protein 101)
- EGLN1 (egl-9 family hypoxia inducible factor 1)
- USP13 (ubiquitin specific peptidase 13)

Weak evidence from PAR-CLIP, PMID 22012620 (1):
AKAP17A

Weak evidence from PAR-CLIP, PMID 22100165 (2):
- AKR7A2 (aldo-keto reductase family 7 member A2)
- USP37 (ubiquitin specific peptidase 37)

Weak evidence from PAR-CLIP, PMID 23446348 (5):
TRMO, F8A3, F8A2, CA12, POLR2F

Weak evidence from PAR-CLIP, PMID 23592263 (5):
- ATXN7L3B (ataxin 7 like 3B)
- KCTD5 (potassium channel tetramerization domain containing 5)
- TULP1 (TUB like protein 1)
- PEX26 (peroxisomal biogenesis factor 26)
- TSC22D2 (TSC22 domain family member 2)

Weak evidence from PAR-CLIP, PMID 24398324 (4):
- PLAGL2 (PLAG1 like zinc finger 2)
- LRIG2 (leucine rich repeats and immunoglobulin like domains 2)
- TXNIP (thioredoxin interacting protein)
- TJAP1 (tight junction associated protein 1)

Weak evidence from PAR-CLIP, PMID 26701625 (7):
ELFN2, FIBCD1, ISCU, KMT2D, NIBAN2, NPM1, SERTAD2

Weak evidence from PAR-CLIP, PMID 27292025 (4):
- COX8A (cytochrome c oxidase subunit 8A)
- ERGIC1 (endoplasmic reticulum-golgi intermediate compartment 1)
- POTED (POTE ankyrin domain family member D)
- SURF4 (surfeit 4)
